Reaction: N-Benzyloxycarbonyl-L-asparagine (MNXM168515) + H2O (WATER) = N-Benzyloxycarbonyl-L-aspartate (MNXM168516) + NH4(+) (MNXM729302)
Not balanced or not checked.
Compounds:
- N-Benzyloxycarbonyl-L-asparagine (MNXM168515; sabiorkM:26820), C12H14N2O5, charge 0, SMILES N=C(O)C[C@H](N=C(O)OCC1=CC=CC=C1)C(=O)O
- H2O (WATER; mnx:WATER), H2O, charge 0, SMILES [H]O[H]
- N-Benzyloxycarbonyl-L-aspartate (MNXM168516; sabiorkM:26819)
- NH4(+) (MNXM729302; chebi:28938), H4N, charge 1, SMILES [H][N+]([H])([H])[H]

The same reaction in each source database:
- SABIO-RK: H2O + N-Benzyloxycarbonyl-L-asparagine = NH3 + N-Benzyloxycarbonyl-L-aspartate

Names: asparaginase
EC numbers: 3.5.1.1 (asparaginase)
Source identifiers: SABIO-RK 11671
MetaNetX MNXR130699
